Plp2, proteolipid protein 2 (Mus musculus)

Lipid-related gene in the LIPID MAPS Proteome Database (LMP003421). Gene ID 18824. UniProt Q0VEW4.

Synonyms: mIMA4
Map Location: X A2-A3.1 X 3.45 cM
GO component: integral component of membrane (IEA)
Domains: Marvel domain